A pathway curated in 4 organisms.

Members:
- Beta-amyrin synthase (EC 5.4.99.39), 1 protein: (S)-2,3-epoxysqualene = beta-amyrin
- Lupeol synthase (EC 5.4.99.41), 1 protein: (S)-2,3-epoxysqualene = lupeol
- Germanicol synthase (EC 5.4.99.34), 1 protein: (S)-2,3-epoxysqualene = germanicol; (S)-2,3-epoxysqualene = beta-amyrin; (S)-2,3-epoxysqualene = lupeol
- Taraxerol synthase (EC 5.4.99.35), 1 protein: (S)-2,3-epoxysqualene = taraxerol; (S)-2,3-epoxysqualene = beta-amyrin; (S)-2,3-epoxysqualene = lupeol
- Isoprene synthase, chloroplastic (EC 4.2.3.27), 1 protein: dimethylallyl diphosphate = isoprene + diphosphate
- Pseudolaratriene synthase, chloroplastic (EC 4.2.3.180), 1 protein: (2E,6E,10E)-geranylgeranyl diphosphate = pseudolaratriene + diphosphate

Pathway: Terpene metabolism.
